Reaction: PMF (MNXM01) [side 1] + 2-oxoglutarate (MNXM1368744) [side 2] = PMF (MNXM01) [side 2] + 2-oxoglutarate (MNXM1368744) [side 1]
Mass and charge balanced. Transport between compartments.
Compounds:
- PMF (MNXM01; mnx:PMF), H, charge 1, SMILES [H+]
- 2-oxoglutarate (MNXM1368744; chebi:16810), C5H4O5, charge -2, SMILES O=C([O-])CCC(=O)C(=O)[O-]

The same reaction in each source database:
- BiGG: 2-Oxoglutarate [cytosol] + H+ [extracellular] = H+ [cytosol] + 2-Oxoglutarate [extracellular]

Names: 2-oxoglutarate reversible transport via symport

Source identifiers: BiGG AKGt2r_1
MetaNetX MNXR154519
